# PAK1 (p21 (RAC1) activated kinase 1)

Organism: Gallus gallus
Source: PhosphoSitePlus kinase-substrate dataset
Notation: residue and position, then seven residues on each side, with modifiable residues in lower case

Substrates (1):
- RAF1 (Raf-1 proto-oncogene, serine/threonine kinase): S339 PRGQRDssyyWEIEA (in vivo, human kinase); S338 RPRGQRDssyyWEIE (in vivo, human kinase)
